Type: protein
Organism: Homo sapiens

Curated causal relations that act on it:
- SOD1 (Superoxide dismutase [Cu-Zn]) up-regulates the quantity of [this protein] (indirect).
  Evidence (PMID 31623154; Rattus norvegicus, fibroblast, astrocyte, spinal cord; P00441:p.Gly94Ala (mutation increasing interaction)): We found that [this protein] was significantly up-regulated in astrocytes and microglia in the spinal cord of a transgenic rat SOD1-G93A model of amyotrophic lateral sclerosis
  Evidence (PMID 31623154; Homo sapiens, fibroblast, spinal cord; P00441:p.Gly94Ala (mutation increasing interaction)): We demonstrated the increased expression of [this protein] also in fibroblasts derived from amyotrophic lateral sclerosis (ALS) patients carrying SOD1 pathogenic variants.
- LAMTOR5 (Ragulator complex protein LAMTOR5) increases the expression of [this protein] by transcriptional regulation (indirect).
  Evidence (PMID 22740693; Homo sapiens, breast cancer cell): It suggests that HBXIP is able to activate [this protein] promoter via interacting with STAT4 in breast cancer cells, leading to the up-regulation of [this protein].
- NFAT5 (Nuclear factor of activated T-cells 5) increases the expression of [this protein] by transcriptional regulation.
  Evidence (PMID 22266867; Homo sapiens, MDA-MB-231 cell; done): As expected, the depletion of NFAT5 decreased the [this protein] and LCN2 mRNA levels (Figure 3a). In addition, chromatin immunoprecipitation (ChIP) assay using NFAT5 antibody indicated that NFAT5 was bound to the [this protein] and LCN2 promoters (Figure 3b, Supplementary Figure S3), as expected (Chen et al., 2009).
- PTTG1 (Securin) increases the expression of [this protein] by transcriptional regulation (indirect).
  Evidence (PMID 19351864; Homo sapiens, Lec15.1 CHO cell): PTTG induced [this protein] and galectin-1 mRNA and protein expression as assessed by Western blot and reverse transcription-PCR.
- STAT4 (Signal transducer and activator of transcription 4) increases the expression of [this protein] by transcriptional regulation (indirect).
  Evidence (PMID 22740693; Homo sapiens, breast cancer cell): It suggests that HBXIP is able to activate [this protein] promoter via interacting with STAT4 in breast cancer cells, leading to the up-regulation of [this protein].
- CIITA (MHC class II transactivator) represses the expression of [this protein] by transcriptional regulation (indirect).
  Evidence (PMID 17143014; Homo sapiens): IFN-gamma represses [this protein] promoter activity through induction of the class II transactivator (CIITA).

Regulated entity: S100A4
Identifier: P26447
Protein name: Protein S100-A4